MNXR123749: aldehyde dehydrogenase (NAD(+))

Reaction: NADH + H(+) + 2E-Phytenoic acid = phytenal + NAD(+) + H2O
Mass and charge balanced.
Compounds:
- NADH (MNXM10; chebi:57945), C21H27N7O14P2, charge -2, SMILES NC(=O)C1=CN([C@@H]2O[C@H](COP(=O)([O-])OP(=O)([O-])OC[C@H]3O[C@@H](N4C=NC5=C4N=CN=C5N)[C@H](O)[C@@H]3O)[C@@H](O)[C@H]2O)C=CC1
- H(+) (MNXM1; mnx:PROTON), H, charge 1, SMILES [H+]
- 2E-Phytenoic acid (MNXM97657; chebi:180283), C20H38O2, charge 0, SMILES C/C(=C\C(=O)O)CCC[C@H](C)CCC[C@H](C)CCCC(C)C
- phytenal (MNXM14442; metacycM:CPD-14926), C20H38O, charge 0, SMILES C/C(=C\C=O)CCC[C@H](C)CCC[C@H](C)CCCC(C)C
- NAD(+) (MNXM8; chebi:57540), C21H26N7O14P2, charge -1, SMILES NC(=O)C1=CC=C[N+]([C@@H]2O[C@H](COP(=O)([O-])OP(=O)([O-])OC[C@H]3O[C@@H](N4C=NC5=C4N=CN=C5N)[C@H](O)[C@@H]3O)[C@@H](O)[C@H]2O)=C1
- H2O (WATER; mnx:WATER), H2O, charge 0, SMILES [H]O[H]
EC numbers: 1.2.1.3 (aldehyde dehydrogenase (NAD(+)))

The same reaction in each source database:
- MetaCyc RXN66-479: phytenal + NAD+ + H2O => phytenate + NADH + 2 H+
- ModelSEED rxn41373: H2O + NAD + 2E-phytenal = NADH + 2 H+ + (E)-3,7,11,15-tetramethylhexadec-2-enoic acid
